HDAC4
Organism: Homo sapiens

Complexes listed under this subunit:
RFXANK, HDAC4 [PDB; PDB:3uxg]
HDAC4, ANKRA2 [PDB; PDB:3v31]
HDAC4 x2, MEF2A x4 [PDB; PDB:7xuz]
HDAC4 x2, Q05BX2 x4 [PDB; PDB:8pde]
HDAC4, NCOR2 [PDB; PDB:5zop, PDB:5zoo]
BCL6-HDAC4 complex: BCL6, HDAC4 [CORUM, Compleat; PMID 11929873]
HDAC4-ERK1 complex: MAPK3, HDAC4 [CORUM, Compleat; PMID 11114188]
HDAC4 x4 [PDB; PDB:2vqo, PDB:2vqq, PDB:6fyz, PDB:5a2s, PDB:4cby, PDB:2o94, PDB:4cbt, PDB:2h8n]